3-(indol-3-yl)propionic acid
Sus scrofa, Comparative Toxicogenomics Database, MeSH C095446

Effects on cell and tissue processes:
- [Bungarotoxins affects metabolic process] which results in decreased abundance of 3-(indol-3-yl)propionic acid, in Serum (PMID 34343594)
